Flamprop
KEGG compound C19052

Properties:
- Formula: C16H13ClFNO3
- Exact mass: 321.0568
- Mol weight: 321.73

Classification:
- Pesticides > Obsolete pesticides > Herbicides > Anilide herbicides

Cross-references:
- CAS: 58667-63-3
- PubChem: 124489724
